Pathway figure: NEW EMBO MEMBER’S REVIEW
Paper: NEW EMBO MEMBER’S REVIEW. Markus Affolter, et al. EMBO J. 2001 Jul 2;20(13):3298-3305. PMC125521, F1
Candidate Drosophila melanogaster genes, from OCR of the figure and alias matching: dpp, put, tkv, Med, Mad, brk

Caption: Fig. 1. The Dpp signaling pathway in Drosophila melanogaster. The Mad–Medea complex is essential for gene activation and gene repression. Shn is essential for Mad/Medea-mediated repression of brk transcription, but is dispensable for Dpp-mediated transcriptional activation of most target genes. The question mark indicates the possibility that Shn has additional functions since the brk, shn double mutant embryos are not identical to the brk single mutant embryos (T.Marty and M.Affolter, data not shown but see ). Evidence suggesting that Shn also acts as an activator of transcription together with Mad has been provided (); it remains to be investigated in vivo whether Shn is required for gene activation in certain cases. Arrows denote upregulation; bars denote downregulation.
